Relations between molecules in a Homo sapiens pathway from PANTHER.
Pathway Commons derived these pairs by rule from the database's reactions. Any PMIDs belong to those reactions, and may not test the pair.

- Each of glutamate(2-), 4-methyl-2-oxopentanoic acid is consumed under control of BCAT1, BCAT2.
- Each of 3-methyl-2-oxobutanoate, acetyl-CoA is used to produce coenzyme A.
- Each of glutamate(2-), 4-methyl-2-oxopentanoic acid is used to produce 2-oxoglutaric acid, L-leucine.
- Each of BCAT1, BCAT2 controls production of L-leucine [PMID 6933702, 9165094]; 2-oxoglutaric acid.
- 3-methyl-2-oxobutanoate reacts with acetyl-CoA.
- glutamate(2-) reacts with 4-methyl-2-oxopentanoic acid.

Genes (2): BCAT1, BCAT2
Small molecules (7): 2-oxoglutaric acid; 3-methyl-2-oxobutanoate; 4-methyl-2-oxopentanoic acid; L-leucine; acetyl-CoA; coenzyme A; glutamate(2-)

Pathway: Leucine biosynthesis